Data on one enzyme class from the literature (BRENDA) (part 7 of 10)
Reaction: Procollagen L-proline + 2-oxoglutarate + O2 = procollagen trans-4-hydroxy-L-proline + succinate + CO2
kcat in Chlamydomonas reinhardtii: 3 s-1 for poly(L-Pro) (mutant Y134F) [Koski 2007]; 6 s-1 for poly(L-Pro) (mutant W243A) [Koski 2007]; 20 s-1 for poly(L-Pro) (mutant W99A) [Koski 2007]; 30 s-1 for poly(L-Pro) (mutant Y168F) [Koski 2007]; 35 s-1 for poly(L-Pro) (mutant Q130A) [Koski 2007]; 70 s-1 for poly(L-Pro) (wild-type) [Koski 2007]; 2 s-1 for poly(L-proline) (mutants S84A, D149A, and N152A) [Koski 2009]; 3 s-1 for poly(L-proline) (mutant Y140F) [Koski 2009]; 4 s-1 for poly(L-proline) (mutant G85A) [Koski 2009]; 4 s-1 for poly(L-proline) (mutants S78T/S87L) [Koski 2009]; 5 s-1 for (Pro-Pro-Gly)10 (mutant S78T/S87L) [Koski 2009]; 6 s-1 for poly(L-proline) (mutant D149N) [Koski 2009]; 6 s-1 for (Ser-Pro)5 (mutant S78T/S87L) [Koski 2009]; 6 s-1 for (Pro-Pro-Gly)10 (mutant S87L) [Koski 2009]; 7 s-1 for (Pro-Pro-Gly)10 (wild-type enzyme) [Koski 2009]; 7 s-1 for poly(L-proline) (mutant D81A) [Koski 2009]; 8 s-1 for poly(L-proline) (mutant S87L) [Koski 2009]; 9 s-1 for (Pro-Pro-Gly)10 (mutant S78T) [Koski 2009]; 14 s-1 for (Ser-Pro)5 (mutant S78T) [Koski 2009]; 18 s-1 for (Ser-Pro)5 (mutant S87L) [Koski 2009]; 19 s-1 for (Ser-Pro)5 (wild-type enzyme) [Koski 2009]; 20 s-1 for poly(L-proline) (mutant S78T) [Koski 2009]; 30 s-1 for poly(L-proline) (wild-type enzyme) [Koski 2009]
Specific activity in Chlamydomonas reinhardtii: 0.000066 µmol/min/mg (purified enzyme, 6 M-urea-elution and dialysis) [Blankenstein 1986]; 0.000786 µmol/min/mg (purified enzyme, poly-L-proline-eluted) [Blankenstein 1986]
Function in Chlamydomonas reinhardtii: physiological function (plant and algal prolyl 4-hydroxylases are key enzymes in the synthesis of cell wall components) [Koski 2009]; physiological function (the enzyme catalyze a prevalent posttranslational modification, the hydroxylation of (2S)-proline residues in protocollagen strands. The ensuing (2S,4R)-4-hydroxyproline residues are necessary for the conformational stability of the collagen triple helix) [Vasta 2017]
Localisation in Chlamydomonas reinhardtii: microsome (loosely associated to membrane) [Blankenstein 1986]
Variants in Chlamydomonas reinhardtii: E127A (very low catalytic activity) [Koski 2007]; H245A (no catalytic activity) [Koski 2007]; Q130A (almost 2-fold increase in Km for poly(L-Pro)) [Koski 2007]; R161A (no catalytic activity) [Koski 2007]; R93A (no catalytic activity) [Koski 2007]; S95A (no catalytic activity) [Koski 2007]; W243A (Km values similar to wild-type, 10-fold decrease in kcat) [Koski 2007]; W99A (2.5-fold increase in Km for poly(L-Pro)) [Koski 2007]; Y134F (6-fold increase in Km for 2-oxoglutarate, decrease in kcat) [Koski 2007]; Y140A (no catalytic activity) [Koski 2007]; Y168F (3-4-fold increase in Km for 2-oxoglutarate, decrease in kcat) [Koski 2007]; suppression by RNAi leads to a defective cell wall consisting of a loose network of fibrils resembling the inner and outer W1 and W7-layers of the wild-type cell wall. The nine remaining P4H-like polypeptides of Chlamydomonas cannot fully compensate for the lack of isoform Cr-P4H-1 activity [Keskiaho 2007]; D149A (a mutation at the tip of the betaII-betaIII loop, the mutant shows reduced activity and narrower substrate specificity due to altered substrate binding compared to the wild-type enzyme) [Koski 2009]; D149N (a mutation at the tip of the betaII-betaIII loop, the mutant shows reduced activity and narrower substrate specificity due to altered substrate binding compared to the wild-type enzyme) [Koski 2009]; D81A (a mutation at the tip of the beta3-beta4 loop, the mutant shows reduced activity and narrower substrate specificity due to altered substrate binding compared to the wild-type enzyme) [Koski 2009]; G85A (a mutation at the tip of the beta3-beta4 loop, the mutant shows reduced activity and narrower substrate specificity due to altered substrate binding compared to the wild-type enzyme) [Koski 2009]; N152A (a mutation at the tip of the betaII-betaIII loop, the mutant shows reduced activity and narrower substrate specificity due to altered substrate binding compared to the wild-type enzyme) [Koski 2009]; S78T (a mutation at the entrance and exit of the beta3-beta4 loop, the mutant shows slightly reduced activity compared to the wild-type enzyme) [Koski 2009]; S78T/S87L (a mutation at the entrance and exit of the beta3-beta4 loop, the mutant shows slightly reduced activity compared to the wild-type enzyme) [Koski 2009]; S84A (a mutation at the tip of the beta3-beta4 loop, the mutant shows reduced activity and narrower substrate specificity due to altered substrate binding compared to the wild-type enzyme) [Koski 2009]
Variants in Chlamydomonas reinhardtii: S87L (a mutation at the entrance and exit of the beta3-beta4 loop, the mutant shows slightly reduced activity compared to the wild-type enzyme) [Koski 2009]; Y140F (a mutation at the betaI-betaII loop, the mutant shows reduced activity and narrower substrate specificity due to altered substrate binding compared to the wild-type enzyme) [Koski 2009]
Subunits in Chlamydomonas reinhardtii: tetramer (2 * 60000 + 2 * 65000, SDS-PAGE) [Blankenstein 1986]; tetramer (2 * 60000 + 2 * 65000) [Blankenstein 1986]; monomer (1 * 29000, SDS-PAGe, 1 * 28315, calculated for His-tagged Cr-P4H-1A without the signal peptide) [Keskiaho 2007]; monomer [Koski 2009]; monomer (1 * 29000) [Vasta 2017]
Molecular weight in Chlamydomonas reinhardtii: 40000 Da (gel filtration) [Kaska 1987]; 60000 Da (2 * 60000 + 2 * 65000, SDS-PAGE) [Blankenstein 1986]; 60000 Da (2 * 60000 + 2 * 65000) [Blankenstein 1986]; 65000 Da (2 * 60000 + 2 * 65000, SDS-PAGE) [Blankenstein 1986]; 65000 Da (2 * 60000 + 2 * 65000) [Blankenstein 1986]; 250000 Da (native gel electrophoresis) [Blankenstein 1986]; 28315 Da (1 * 29000, SDS-PAGe, 1 * 28315, calculated for His-tagged Cr-P4H-1A without the signal peptide) [Keskiaho 2007]; 29000 Da (1 * 29000, SDS-PAGe, 1 * 28315, calculated for His-tagged Cr-P4H-1A without the signal peptide) [Keskiaho 2007]; 35000 Da (gel filtration) [Keskiaho 2007]; 29000 Da [Vasta 2017]
pH optimum in Chlamydomonas reinhardtii: 6.8-6.9 [Kaska 1987]; 7 [Blankenstein 1986]
Temperature optimum in Chlamydomonas reinhardtii: 30 °C [Kaska 1987, Blankenstein 1986]
Crystal structure in Chlamydomonas reinhardtii: structures of apoenzyme at 1.93 and 2.90 A resolution, complexed with the competitive inhibitor Zn2+, and with Zn2+ and pyridine 2,4-dicarboxylate at 1.85 A resolution. The structures reveal the double-stranded alpha-helix core fold typical for 2-oxoglutarate dioxygenases. The catalytic site is at the center of an extended shallow groove lined by two flexible loops [Koski 2007]; purifed recombinant detagged enzyme in ternary complex with Zn2+ and substrate (Ser-Pro)5 peptide, 3 mg/ml protein in 0.01 M Tris-HCl, 0.1 M NaCl, 0.1 M glycine, pH 7.8, 5 mM ZnSO4, 2 mM pyridine 2,4-dicarboxylate, and 2.5 mM (Ser-Pro)5, mixed with precipitant solution contains a 5% w/v polyethylene glycol mixture with equal amounts of PEG 400, PEG 1000, PEG 1500, PEG 4000, PEG 6000, PEG 8000, PEG MME 550, PEG MME 750, and PEG MME 5000 in 0.1 M acetate, pH 5.5, and 10 mM zinc acetate, 22°C, 1 week, X-ray diffraction structure determination and analysis at 1.98 A resolution [Koski 2009]
Cloning in Chlamydomonas reinhardtii: expression in insect cell [Keskiaho 2007]; expression of the enzyme with a N-terminal His6-SUMO fusion protein in Escherichia coli [Koski 2009]; expression in Escherichia coli [Vasta 2017]
Purification in Chlamydomonas reinhardtii: partial, using ion-exchange chromatography on DEAE-cellulose and gel filtration [Kaska 1987]; partial, using ion-exchange chromatography on DEAE-cellulose, affinity chromatography with poly-L-proline coupled to tresyl-activated Sepharose-4B and gel filtration [Blankenstein 1986]; recombinant enzyme with a N-terminal His6-SUMO fusion protein from Escherichia coli to homogeneity, the tag is cleaved off [Koski 2009]
Reaction and mechanism in Rattus norvegicus: procollagen L-proline + 2-oxoglutarate + O2 = procollagen trans-4-hydroxy-L-proline + succinate + CO2 (reaction mechanism involving ascorbate, which not required for the hydroxylation reaction part, but for the uncoupled cedarboxylation, overview) [Myllyharju 2008]
Natural substrates and products in Rattus norvegicus: procollagen L-proline + 2-oxoglutarate + O2 -> procollagen trans-4-hydroxy-L-proline + succinate + CO2 [Nissi 2004, Hofbauer 2003, Kukkola 2003, Myllyharju 2008]; hypoxia-inducible transcription factor + 2-oxoglutarate + O2 -> hypoxia-inducible transcription factor trans-4-hydroxy-L-proline + succinate + CO2 (i.e. HIF, an alphabetaheterodimer, in which the stability of the alpha-subunti is regulated in an oxygen-dependent manner. Hydroxylation of one or two critical proline residues in the oxygen-dependent degradation domain leads to proteasomal degradation of the protein under normic conditions, while under hypoxic conditions the oxygen-requiring hydroxylation is inhibited and HIF-alpha escapes degradation and dimerizes with HIF-beta, overview) [Myllyharju 2008]
Substrates and products in Rattus norvegicus: proline containing peptide + 2-oxoglutarate + O2 -> 4-hydroxyproline containing peptide + succinate + CO2 [Kivirikko 1980, Kivirikko 1982]; (L-Pro-L-Pro-Gly)10 + 2-oxoglutarate + O2 <=> (L-Pro-L-Pro-Gly)10-trans-4-hydroxy-L-proline + succinate + CO2 [Kivirikko 1982]; (L-Pro-L-Pro-Gly)5 + 2-oxoglutarate + O2 <=> (L-Pro-L-Pro-Gly)5-trans-4-hydroxy-L-proline + succinate + CO2 [Kivirikko 1982]; (Pro-Pro-Gly)n + 2-oxoglutarate + O2 -> (Pro-4-hydroxy-Pro-Gly)n + succinate + CO2 (n: 1,5,10; product: n: 1,5,10) [Kivirikko 1982]; procollagen L-proline + 2-oxoglutarate + O2 -> procollagen trans-4-hydroxy-L-proline + succinate + CO2 [Takeda 1979, Tryggvason 1979, Li 2007]; thermal denaturing of the triple-helical conformation of the substrate before hydroxylation [Tryggvason 1977]; protocollagen + 2-oxoglutarate + O2 -> 4-hydroxyproline containing protocollagen + succinate + CO2 [Tryggvason 1977]; (Gly-Ala-Pro)n + 2-oxoglutarate + O2 -> 4-hydroxyproline containing peptide + succinate + CO2 (active substrate) [Adams 1977]; (Gly-Pro-Ala)n + 2-oxoglutarate + O2 -> 4-hydroxyproline containing peptide + succinate + CO2 (poor substrate) [Adams 1977]; (Pro-Gly-Pro)n + 2-oxoglutarate + O2 -> 4-hydroxyproline containing peptide + succinate + CO2 (active substrate) [Adams 1977]; hypoxia-inducible factor L-proline + 2-oxoglutarate + O2 -> hypoxia inducible factor trans-4-hydroxy-L-proline + succinate + CO2 [Li 2007]; hypoxia-inducible transcription factor + 2-oxoglutarate + O2 -> hypoxia-inducible transcription factor trans-4-hydroxy-L-proline + succinate + CO2 (i.e. HIF) [Myllyharju 2008]; substrate and ligand binding structures, overview [Myllyharju 2008]; the BH4 domain is required for the interaction of PHD3 with Bcl-2, PHD3 promotes apoptosis via its BH4 domain [Liu 2010]
Cofactors in Rattus norvegicus: ascorbate (requirement) [Kivirikko 1980, Hutton 1967]; ascorbate [Kivirikko 1982, Adams 1977]; 2-oxoglutarate [Takeda 1979, Adams 1977]; 2-oxoglutarate (no compound can replace alpha-ketoglutarate) [Hutton 1967]; ascorbate (Km: 0.2-1 mM, dependent on the concentrations of alpha-ketoglutarate and Fe2+, reduced pteridines can partially replace ascorbate) [Hutton 1967]; D-isoascorbate (can replace ascorbate) [Hutton 1967]
Metals and ions in Rattus norvegicus: Fe2+ [Kivirikko 1980, Kivirikko 1982, Takeda 1979, Adams 1977]; Fe2+ (no compound can replace Fe2+, Km: 0.03 mM) [Hutton 1967]; Fe2+ (required) [Myllyharju 2008, Liu 2015]; EGLN3 contains a conserved iron-binding motif, of which two histidine residues, His135 and His196, are critical for its enzymatic activity [Fu 2010]
Activators (+) in Rattus norvegicus: bovine serum albumin (activation) [Kivirikko 1980, Adams 1977]; catalase (activation) [Kivirikko 1980, Takeda 1979]; dithiothreitol (activation) [Kivirikko 1980, Adams 1977]; 1,10-phenanthroline (stimulates if it reaches an equimolar concentration with Fe2+) [Takeda 1979]; 8-hydroxyquinoline (stimulates if it reaches an equimolar concentration with Fe2+) [Takeda 1979]; alpha,alpha'-dipyridyl (stimulates if it reaches an equimolar concentration with Fe2+) [Takeda 1979]; Diethylenetriaminepentaacetic acid (5fold stimulation at 0.2 mM, equimolar with Fe2+) [Takeda 1979]; EDTA (1.4fold stimulation at 0.2 mM, equimolar with Fe2+) [Takeda 1979]; glycoletherdiamine tetraacetic acid (1.4fold stimulation at 0.2 mM, equimolar with Fe2+, and 2.8fold stimulation at 1 mM) [Takeda 1979]; N-Hydroxyethylenediaminetriacetic acid (5fold stimulation at 0.2 mM, equimolar with Fe2+) [Takeda 1979]; nitrilotriacetic acid (6fold stimulation at 0.2 mM, equimolar with Fe2+, and 7.6fold stimulation at 1 mM) [Takeda 1979]; nucleoside triphosphates (stimulate) [Takeda 1979]; ascorbate (required for the decarboxylation reaction step) [Myllyharju 2008]
Inhibitors (-) in Rattus norvegicus: 1,10-phenanthroline (inhibits at a concentration higher than the Fe2+ concentration in the reaction mixture) [Takeda 1979]; 2,2'-dipyridyl (inhibits at a concentration higher than the Fe2+ concentration in the reaction mixture) [Takeda 1979]; 8-hydroxyquinoline (inhibits at a concentration higher than the Fe2+ concentration in the reaction mixture) [Takeda 1979]; Diethylenetriaminepentaacetic acid (inhibits at a concentration higher than the Fe2+ concentration in the reaction mixture) [Takeda 1979]; EDTA (inhibits at a concentration higher than the Fe2+ concentration in the reaction mixture) [Takeda 1979]; N-Hydroxyethylenediaminetriacetic acid (inhibits at a concentration higher than the Fe2+ concentration in the reaction mixture) [Takeda 1979]; dithiothreitol (powerful inhibitor at 1 mM) [Tryggvason 1977]; 1,10-phenanthroline (91% inhibition at 0.02 mM) [Hutton 1967]; 2,2'-dipyridyl (87% inhibition at 0.02 mM) [Hutton 1967]; antimycin A (18% inhibition at 0.02 mM) [Hutton 1967]; Cupferron (28% inhibition at 0.02 mM) [Hutton 1967]; diethyldithiocarbamate (10% inhibition at 0.02 mM) [Hutton 1967]; EDTA (64% inhibition at 0.02 mM) [Hutton 1967]; gelatin (commercial, inhibitor) [Hutton 1967]; Ketomalonate (100% inhibition at 1 mM, acts by chelating ferrous ion rather than by competing with alpha-ketoglutarate) [Hutton 1967]; malonate (19% inhibition at 1 mM) [Hutton 1967]; oxalate (34% inhibition at 1 mM) [Hutton 1967]; propyl gallate (100% inhibition at 2 mM) [Hutton 1967]; succinate (51% inhibition at 1 mM) [Hutton 1967]; trifluorothienylbutanedione (48% inhibition at 0.05 mM) [Hutton 1967]; 1,4-dihydrophenanthroline-4-one-3-carboxylic acid (potent competitive inhibitor of collagen hydroxylation in the oestradiol-stimulated uterus in vivo) [Franklin 2001]; 8-(N-butyl-N-ethylcarbamoyl)-1,4-dihydrophenanthrolin-4-one-3-carboxylic acid (potent competitive inhibitor of collagen hydroxylation in the oestradiol-stimulated uterus in vivo) [Franklin 2001]; phenanthrolines [Franklin 2001]; L-mimosine (50 mg/kg/day for 2 weeks) [Li 2007]; HOE077 (decrease in enzyme activity by 15%) [Choi 2007]; rosiglitazone (decrease in enzyme activity by 32.3%) [Choi 2007]; alpha,alpha'-dipyridyl (an Fe2+ chelator) [Myllyharju 2008]; Cd2+ (competitive versus Fe2+) [Myllyharju 2008]; ciclopirox olamine (an Fe2+ chelator) [Myllyharju 2008]; Co2+ (competitive versus Fe2+) [Myllyharju 2008]; desferrioxamine (an Fe2+ chelator) [Myllyharju 2008]; Ni2+ (competitive versus Fe2+) [Myllyharju 2008]
Inhibitors (-) in Rattus norvegicus: Zn2+ (competitive versus Fe2+) [Myllyharju 2008]; desferrioxamine [Fu 2010]; dimethyl oxalylglycine (DMOG, the effect is HIF-independent) [Fu 2010]; hypoxia inhibits the enzyme [Fu 2010]
KM in Rattus norvegicus: 0.00000001 mM for Protocollagen [Kivirikko 1982]; 0.01-0.03 mM for (L-Pro-L-Pro-Gly)10 [Kivirikko 1982]; 0.1-0.5 mM for (L-Pro-L-Pro-Gly)5 [Kivirikko 1982]; 0.03 mM for O2 [Hutton 1967]
Specific activity in Rattus norvegicus: assay method [Kivirikko 1982]; specific activity of the purified beta-subunit [Kivirikko 1982]; 1.3 µmol/min/mg (purified enzyme) [Kivirikko 1982]; 1.295 µmol/min/mg (purified enzyme) [Risteli 1976]
Function in Rattus norvegicus: physiological function (4-hydroxylation of proline is essential for the thermal stability of collagen triple helices, non-hydroxylated collagen polypeptide chains cannot form functional molecules in vivo. The enzyme also acts as hypoxia-inducible transcription factor, HIF, and occurs in three different isozyme forms) [Myllyharju 2008]; PHD3 upregulation contributes to doxorubicin-induced apoptosis in H9c2 cells. Overexpression of PHD3 counteracts the formation of the Bax-Bcl-2 complex, the BH4 domain of anti-apoptosis protein Bcl-2 is required for its interaction with PHD3. Bax-Bcl-2 complex formation is significantly reduced in apoptotic H9c2 cells in which PHD3 is overexpressed compared to the apoptotic H9c2 cells with native PHD3 levels [Liu 2010]; physiological function (role of PHD3 in the apoptosis of cardiac myocytes. PHD3 promotes the apoptosis of H9c2 cells via an interaction with the BH4 domain of Bcl-2, it affects the formation of the Bax-Bcl-2 complex) [Liu 2010]; metabolism (pharmacologic inactivation of EGLN3 hydroxylase results in activation of the canonical NF-kappaB pathway) [Fu 2010]; exogenous expression of wild-type EGLN3, but not of its catalytically inactive mutant, significantly inhibits NF-kappaB activation induced by overexpressed TRAF2 or IkappaB kinase 2, overview. Deletion of EGLN3 by small interfering RNAs leads to activation of NF-kappaB [Fu 2010]; physiological function (egg-laying abnormal-9 prolyl hydroxylases regulate the stability and thereby the activity of the alpha-subunits of hypoxia-inducible factor through its ability to catalyze their hydroxylation. EGLN3 promotes differentiation of C2C12 skeletal myoblasts. EGLN3 is a negative regulator of NF-kappaB, and its prolyl hydroxylase activity is required for this effect. EGLN3 is involved in mediating myogenic differentiation, which is HIF-independent) [Fu 2010]; physiological function (prolyl-4-hydroxylase alpha1 and matrix metalloproteinases are essential for collagen synthesis and degradation. The enzyme is induced by mechanical stretch on the vessel wall, an important stimulus that also induces collagen remodeling, mechanical stretch increases MMP-2 andP4H alpha1 expression in human aortic smooth muscle cell via AKT-P38 MAPK-JNK signaling, thereby inducing vascular remodeling. .. MMP-2 and P4Halpha1 participate in collagen metabolism induced by pathologic mechanical stretch) [Liu 2015]
Expression in Rattus norvegicus: up-regulated (after apoptosis of H9c2 cells is induced by DOX, PHD3 expression is upregulated in a time-dependent manner, whereas the expression of PHD1 or PHD2 is constant) [Liu 2010]; up-regulated (the enzyme is induced by mechanical stretch on the vessel wall, an important stimulus that also induces collagen remodeling) [Liu 2015]
Localisation in Rattus norvegicus: endoplasmic reticulum (cisternae) [Kivirikko 1982]; endoplasmic reticulum lumen [Myllyharju 2008]
Source tissue in Rattus norvegicus: fetus [Kivirikko 1980, Takeda 1979]; liver [Kivirikko 1980, Risteli 1976]; skin [Kivirikko 1980]; skin (new born) [Kivirikko 1982, Adams 1977]; kidney [Tryggvason 1979, Tryggvason 1977, Li 2007]; liver (lowest enzyme activity) [Tryggvason 1979]; lung (highest enzyme activity) [Tryggvason 1979]; the enzyme activity decreases with age in all the tissues studied [Tryggvason 1979]; skin (highest enzyme activity) [Tryggvason 1979]; whole body (newborn) [Risteli 1976]; skin (fetus) [Hutton 1967]; uterus [Franklin 2001]; osteosarcoma cell (ATCC ROS 17/2.8, strong expression of type I alpha subunit) [Nissi 2004]; A7r5 cell (hypoxic atmosphere upregulates P4ha1 mRNA) [Hofbauer 2003]; A7r5 cell (hypoxic atmosphere upregulates P4ha2 mRNA) [Hofbauer 2003]; renal medulla [Li 2007]; HSC-T6 cell (treatment with ascorbate in a hypoxic condition for 24 h results in the maximal increase of hydroxyproline by 1.8-fold. The presence of cobalt chloride can substitute for hypoxic condition) [Choi 2007]; H9c2 cell (a cell line with myogenic potential derived from embryonic rat heart) [Liu 2010]; aorta (rat abdominal aortas) [Liu 2015]; blood vessel [Liu 2015]; smooth muscle cell (aortic) [Liu 2015]
Variants in Rattus norvegicus: H196R (inactive mutant) [Fu 2010]
Subunits in Rattus norvegicus: tetramer (alpha2 beta2, alpha: 64000, beta: 60000, ratio 1 to 1, SDS-PAGE) [Kivirikko 1980, Kivirikko 1982, Risteli 1976]; the beta-subunit is identical to the beta-subunit of the chaperone protein disulfide isomerase, EC 5.3.4.1. The beta-subunit is responsible for keeping the catalytic alpha-subunit active, in non-aggregated conformation and for retaining the enzyme within the lumen of the endoplasmic reticulum via its C-terminal retention signal [Myllyharju 2008]; tetramer (alpha2beta2) [Myllyharju 2008]
Molecular weight in Rattus norvegicus: 230000-240000 Da (gel filtration) [Kivirikko 1980, Kivirikko 1982]
pH optimum in Rattus norvegicus: 7.4 [Kivirikko 1982]; 7.5 (assay at) [Liu 2015]
Temperature optimum in Rattus norvegicus: 37 °C (assay at) [Takeda 1979, Tryggvason 1979, Tryggvason 1977, Liu 2015]; 30 °C [Hutton 1967]
Stability in Rattus norvegicus: labile in tissue extracts [Kivirikko 1982]; stabilization by NaCl, detergents [Kivirikko 1982]
Cloning in Rattus norvegicus: gene P4halpha1, quantitative real-time PCR enzyme expression analysis [Liu 2015]
Purification in Rattus norvegicus: using affinity chromatography on a column containing a polypeptide substrate of the enzyme linked to agarose, elution of the enzyme with a second peptide substrate and separation of the enzyme from this peptide by gel filtration [Kivirikko 1980, Kivirikko 1982]; using affinity chromatography on a column containing poly-(L-proline) linked to agarose, elution with the same polypeptide of a lower molecular weight, and gel filtration [Kivirikko 1980, Kivirikko 1982]; using fractionating precipitations, ion-exchange chromatographies and gel filtrations [Kivirikko 1980, Kivirikko 1982]; of the beta-subunit using ammonium sulfate fractionation, chromatography on preimmune IgG column and immunoadsorbent column, and gel filtration [Kivirikko 1982]; using ammonium sulfate fractionation and affinity chromatography [Takeda 1979]; separation of 4-hydroxylase activity from 3-hydroxylase activity using affinity chromatography and gel filtration [Tryggvason 1977]; using ammonium sulfate precipitation, affinity chromatography on poly(L-proline) column and gel filtration [Risteli 1976]
Application in Rattus norvegicus: analysis (assay method for screening the inhibitors of prolyl 4-hydroxylase to treat fibrosis. The assay uses rat hepatic stellate HSC-6 cells and cobalt chloride as a substitue for a hypoxic condition, the procedure takes three days after treatment with agents) [Choi 2007]
Natural substrates and products in Arabidopsis thaliana: procollagen L-proline + 2-oxoglutarate + O2 -> procollagen trans-4-hydroxy-L-proline + succinate + CO2 [Tiainen 2005, Myllyharju 2003, Konkina 2021]
Substrates and products in Arabidopsis thaliana: (Ala-Pro-Gly)5 + 2-oxoglutarate + O2 -> 4-hydroxyproline containing peptide + succinate + CO2 (recombinant enzyme) [Hieta 2002]; (Ala-Thr-Pro-Pro-Pro-Val)3 + 2-oxoglutarate + O2 -> 4-hydroxyproline containing peptide + succinate + CO2 [Hieta 2002]; (Gly-Pro-4Hyp)5 + 2-oxoglutarate + O2 -> 4-hydroxyproline containing peptide + succinate + CO2 [Hieta 2002]; (L-Pro-L-Ala-L-Pro-L-Lys)3 + 2-oxoglutarate + O2 <=> (L-Pro-L-Ala-L-Pro-L-Lys)3-trans-4-hydroxy-L-proline + succinate + CO2 [Hieta 2002]; (L-Pro-L-Pro-Gly)10 + 2-oxoglutarate + O2 <=> (L-Pro-L-Pro-Gly)10-trans-4-hydroxy-L-proline + succinate + CO2 [Hieta 2002, Myllyharju 2003]; (L-Pro-L-Pro-Gly)5 + 2-oxoglutarate + O2 <=> (L-Pro-L-Pro-Gly)5-trans-4-hydroxy-L-proline + succinate + CO2 [Hieta 2002]; (Pro-Ala-Gly)5 + 2-oxoglutarate + O2 -> 4-hydroxyproline containing peptide + succinate + CO2 [Hieta 2002]; (Pro-Ala-Pro-Lys)n + 2-oxoglutarate + O2 -> 4-hydroxyproline containing peptide + succinate + CO2 (n: 3,10) [Hieta 2002]; (Pro-Glu-Pro-Pro-Ala)5 + 2-oxoglutarate + O2 -> 4-hydroxyproline containing peptide + succinate + CO2 [Hieta 2002]; (Pro-Pro-Gly)n + 2-oxoglutarate + O2 -> (Pro-4-hydroxy-Pro-Gly)n + succinate + CO2 (n: 1,5,10; product: n: 1,5,10) [Hieta 2002]; (Pro-Pro-Gly)n + 2-oxoglutarate + O2 -> (Pro-4-hydroxy-Pro-Gly)n + succinate + CO2 (the enzyme acts in (Pro-Pro-Gly)10 preferentially on prolines in Y positions in the X-Y-Gly triplets; product: n: 1,5,10) [Hieta 2002]; (Ser-Pro-Lys-Pro-Pro)5 + 2-oxoglutarate + O2 -> 4-hydroxyproline containing peptide + succinate + CO2 [Hieta 2002]; Asp-Ala-Leu-Thr-Leu-Leu-Ala-Pro-Ala-Ala-Gly-Asp-Thr-Ile-Ile-Ser-Leu-Phe-Gly + 2-oxoglutarate + O2 -> 4-hydroxyproline containing peptide + succinate + CO2 (peptide representing hypoxia-inducible transcription factor alpha sequences) [Hieta 2002]; Asp-Leu-Asp-Leu-Glu-Met-Leu-Ala-Pro-Tyr-Ile-Pro-Met-Asp-Asp-Asp-Phe-Gln-Leu + 2-oxoglutarate + O2 -> 4-hydroxyproline containing peptide + succinate + CO2 (peptide representing hypoxia-inducible transcription factor alpha sequences) [Hieta 2002]; the enzyme preferentially hydroxylates proline residues preceding glycines in (X-Y-Gly)n peptides. Peptides representing the N- and C-terminal hydroxylation sites present in hypoxia-inducible transcription factor alpha also serve as substrates [Hieta 2002]; poly(L-Pro) + 2-oxoglutarate + O2 -> poly(4-hydroxyproline) + succinate + CO2 (recombinant enzyme) [Hieta 2002]; poly(L-proline) + 2-oxoglutarate + O2 <=> poly(trans-4-hydroxy-L-proline) + succinate + CO2 (poly(L-proline) with Mr 10000-2000) [Hieta 2002]
Substrates and products in Arabidopsis thaliana: poly(L-proline) + 2-oxoglutarate + O2 <=> poly(trans-4-hydroxy-L-proline) + succinate + CO2 (poly(L-proline) with Mr 5000-1000) [Hieta 2002]; Ser-Pro-Pro-Pro-Pro-Val-Ser-Pro-Pro-Pro-Val-Ser-Pro-Pro-Pro-Pro-Val + 2-oxoglutarate + O2 -> 4-hydroxyproline containing peptide + succinate + CO2 [Hieta 2002]; Ser-Pro-Pro-Pro-Val-Tyr-Lys-Ser-Pro-Pro-Pro-Pro-Val-Lys-His-Tyr-Ser-Pro-Pro-Pro-Val + 2-oxoglutarate + O2 -> 4-hydroxyproline containing peptide + succinate + CO2 [Hieta 2002]; (ATPPPV)3 + 2-oxoglutarate + O2 -> trans-4-hydroxy-L-proline (ATPPPV)3 + succinate + CO2 [Tiainen 2005]; 2-oxoglutarate + O2 + ascorbate -> succinate + dehydroascorbate + CO2 + H2O [Tiainen 2005, Myllyharju 2003]; poly L-proline + 2-oxoglutarate + O2 -> poly trans-4-hydroxy-L-proline + succinate + CO2 (molecular weights of 5000 Da, 8000 Da and 32000 Da, respectively) [Tiainen 2005]; SPPPPVSPPPVSPPPPV + 2-oxoglutarate + O2 -> trans-4-hydroxy-L-proline SPPPPVSPPPVSPPPPV + succinate + CO2 [Tiainen 2005]; SPPPPVYKSPPPPVKHYSPPPV + 2-oxoglutarate + O2 -> trans-4-hydroxy-L-proline SPPPPVYKSPPPPVKHYSPPPV + succinate + CO2 [Tiainen 2005]; (Pro-Pro-Gly)10 L-proline + 2-oxoglutarate + O2 -> (Pro-Pro-Gly)10 trans-4-hydroxy-L-proline + succinate + CO2 [Myllyharju 2003]; poly(L-proline) + 2-oxoglutarate + O2 <=> poly(trans-4-hydroxy-L-proline) + succinate + CO2 [Myllyharju 2003]
Cofactors in Arabidopsis thaliana: ascorbate (recombinant enzyme: Km 0.3 mM) [Hieta 2002]
Metals and ions in Arabidopsis thaliana: Fe2+ (Km: 0.016 mM) [Hieta 2002]; Fe2+ (required for activity) [Myllyharju 2003]
Activators (+) in Arabidopsis thaliana: ascorbate (required for activity) [Myllyharju 2003]
Inhibitors (-) in Arabidopsis thaliana: Pyridine-2,4-dicarboxylate (competitive inhibition) [Tiainen 2005]; Pyridine-2,5-dicarboxylate (competitive inhibition) [Tiainen 2005]
Ki in Arabidopsis thaliana: 0.01 mM for Pyridine-2,4-dicarboxylate [Tiainen 2005]; 0.08 mM for Pyridine-2,5-dicarboxylate [Tiainen 2005]

Enzyme: EC 1.14.11.2: procollagen-proline 4-dioxygenase.
Names used in Chlamydomonas reinhardtii: the enzyme belongs to the P4H enzyme family of the 2-oxoglutarate-dependent dioxygenases [Myllyharju 2008]; P4H [Myllyharju 2008, Koski 2009]; prolyl 4-hydroxylase [Myllyharju 2008]; the enzyme belongs to the 2-oxoglutarate dioxygenase family [Koski 2009]; P4H-1 [Koski 2009]; prolyl4-hydroxylase [Koski 2009]; collagen prolyl 4-hydroxylase [Vasta 2017]; CrP4H-1 [Vasta 2017]
Protein in Rattus norvegicus: studied in [Kivirikko 1980, Kivirikko 1982, Takeda 1979, Risteli 1976, Adams 1977, Hutton 1967, Nissi 2004, Li 2007, Choi 2007, Myllyharju 2008, Liu 2010, Fu 2010]; Sprague-Dawley strain [Tryggvason 1979, Tryggvason 1977]; Sprague-Dawley strain; female, oestradiol-treated [Franklin 2001]; P4ha1 (P54001) (P4ha1 (P54001): alpha-1 subunit) [Hofbauer 2003]; P4ha3 (Q6W3E9) [Kukkola 2003]; P4ha1 (P54001) [Liu 2015]
Names used in Rattus norvegicus: type I proly 4-hydroxylase [Nissi 2004]; P4ha1 [Hofbauer 2003]; P4ha2 [Hofbauer 2003]; prolyl-4-hydroxylase alpha I [Hofbauer 2003]; prolyl-4-hydroxylase alpha II [Hofbauer 2003]; C-P4H alpha(III) [Kukkola 2003]; HIF prolyl-4-hydroxylase [Li 2007]; hypoxia inducible factor prolyl-4-hydroxylase domain-containing protein [Li 2007]; PHD [Li 2007]; the enzyme belongs to the P4H enzyme family of the 2-oxoglutarate-dependent dioxygenases [Myllyharju 2008]; P4H [Myllyharju 2008]; prolyl 4-hydroxylase [Myllyharju 2008]; PHD3 [Liu 2010]; prolyl hydroxylase [Liu 2010, Fu 2010]; egg-laying abnormal-9 prolyl hydroxylase [Fu 2010]; EGLN prolyl hydroxylase [Fu 2010]; EGLN3 [Fu 2010]; EGLN3 hydroxylase [Fu 2010]; P4H alpha1 [Liu 2015]; prolyl-4-hydroxylase alpha1 [Liu 2015]
Protein in Arabidopsis thaliana: P4H7 (Q8L970), P4H4 (Q8LAN3), P4H1 (Q9ZW86) [Hieta 2002]; studied in [Tiainen 2005, Myllyharju 2003]; P4H3 (Q9LN20) [Konkina 2021]

References:
[Kivirikko 1980] Kivirikko, K.I.; Myllylä, R. The hydroxylation of prolyl and lysyl residues (1980), Enzymol. Post- transl. Modif. Proteins (Freedman, R. B. , Hawkins, H. C. , eds. ) Academic Press, New York, 1, 53-104.
[Kivirikko 1982] Kivirikko, K.I.; Myllylä, R. Posttranslational enzymes in the biosynthesis of collagen: intracellular enzymes (1982), Methods Enzymol., 82, 245-304.
[Takeda 1979] Takeda, K.; Katoh, F.; Kawai, S.; Konno, K. Stimulation of prolyl hydroxylase activity by chelating agents (1979), Arch. Biochem. Biophys., 197, 273-276.
[Tryggvason 1979] Tryggvason, K.; Majamaa, K.; Kivirikko, K.I. Prolyl 3-hydroxylase and 4-hydroxylase activities in certain rat and chick-embryo tissues and age-related changes in their activities in the rat (1979), Biochem. J., 178, 127-131.
[Tryggvason 1977] Tryggvason, K.; Risteli, J.; Kivirikko, K.I. Separation of prolyl 3-hydroxylase and 4-hydroxylase activities and the 4-hydroxyproline requirement for synthesis of 3-hydroxyproline (1977), Biochem. Biophys. Res. Commun., 76, 275-281.
[Risteli 1976] Risteli, J.; Tuderman, L.; Kivirikko, K.I. Intracellular enzymes of collagen biosynthesis in rat liver as a function of age and in hepatic injury induced by dimethylnitrosamine. Purification of rat prolyl hydroxylase and comparison of changes in prolyl hydroxylase activity with changes in immunoreactive prolyl hydroxylase (1976), Biochem. J., 158, 369-376.
[Kaska 1987] Kaska, D.D.; Gunzler, V.; Kivirikko, K.I.; Myllylä, R. Characterization of a low-relative-molecular-mass prolyl 4-hydroxylase from the green alga Chlamydomonas reinhardii (1987), Biochem. J., 241, 483-490.
[Blankenstein 1986] Blankenstein, P.; Lang, W.C.; Robinson, D.G. Isolation and characterization of prolyl hydroxylase from Chlamydomonas reinhardii (1986), Planta, 169, 238-244.
[Adams 1977] Adams, E.; Lamon, M. Prolyl hydroxylase of earthworms. Substrate specificity of an enzyme from the subcuticular epithelium (1977), J. Biol. Chem., 252, 7591-7597.
[Hutton 1967] Hutton, J.J.; Tappel, A.L.; Udenfried, S. Cofactor and substrate requirements of collagen proline hydroxylase (1967), Arch. Biochem. Biophys., 118, 231-240.
[Franklin 2001] Franklin, T.J.; Morris, W.P.; Edwards, P.N.; Large, M.S.; Stephenson, R. Inhibition of prolyl 4-hydroxylase in vitro and in vivo by members of a novel series of phenanthrolinones (2001), Biochem. J., 353, 333-338.
[Hieta 2002] Hieta, R.; Myllyharju, J. Cloning and characterization of a low molecular weight prolyl 4-hydroxylase from Arabidopsis thaliana. Effective hydroxylation of proline-rich, collagen-like, and hypoxia-inducible transcription factor a-like peptides (2002), J. Biol. Chem., 277, 23965-23971.
[Nissi 2004] Nissi, R.; Bohling, T.; Autio-Harmainen, H. Immunofluorescence localization of prolyl 4-hydroxylase isoenzymes and type I and II collagens in bone tumours: type I enzyme predominates in osteosarcomas and chondrosarcomas, whereas type II enzyme predominates in their benign counterparts (2004), Acta Histochem., 106, 111-121.
[Hofbauer 2003] Hofbauer, K.h.; Gess, B.; Lohaus, C.; Meyer, H.E.; Katschinski, D.; Kurtz, A. Oxygen tension regulates the expression of a group of procollagen hydroxylases (2003), Eur. J. Biochem., 270, 4515-4522.
[Kukkola 2003] Kukkola, L.; Hieta, R.; Kivirikko, K.I.; Myllyharju, J. Identification and characterization of a third human, rat, and mouse collagen prolyl 4-hydroxylase isoenzyme (2003), J. Biol. Chem., 278, 47685-47693.
[Tiainen 2005] Tiainen, P.; Myllyharju, J.; Koivunen, P. Characterization of a second Arabidopsis thaliana prolyl 4-hydroxylase with distinct substrate specificity (2005), J. Biol. Chem., 280, 1142-1148.
[Myllyharju 2003] Myllyharju, J. Prolyl 4-hydroxylases, the key enzymes of collagen biosynthesis (2003), Matrix Biol., 22, 15-24.
[Li 2007] Li, N.; Yi, F.; Sundy, C.M.; Chen, L.; Hilliker, M.L.; Donley, D.K.; Muldoon, D.B.; Li, P.L. Expression and actions of HIF prolyl-4-hydroxylase in the rat kidneys (2007), Am. J. Physiol. Renal Physiol., 292, F207-F216.
[Choi 2007] Choi, H.J.; Soh, Y. An assay method for screening inhibitors of prolyl 4-hydroxylase in immortalized rat hepatic stellate HSC-T6 cells (2007), J. Appl. Pharmacol., 15, 261-265.
[Koski 2007] Koski, M.K.; Hieta, R.; Boellner, C.; Kivirikko, K.I.; Myllyharju, J.; Wierenga, R.K. The active site of an algal prolyl 4-hydroxylase has a large structural plasticity (2007), J. Biol. Chem., 282, 37112-37123.
[Keskiaho 2007] Keskiaho, K.; Hieta, R.; Sormunen, R.; Myllyharju, J. Chlamydomonas reinhardtii has multiple prolyl 4-hydroxylases, one of which is essential for proper cell wall assembly (2007), Plant Cell, 19, 256-269.
[Myllyharju 2008] Myllyharju, J. Prolyl 4-hydroxylases, key enzymes in the synthesis of collagens and regulation of the response to hypoxia, and their roles as treatment targets (2008), Ann. Med., 40, 402-417.
[Koski 2009] Koski, M.K.; Hieta, R.; Hirsilae, M.; Roenkae, A.; Myllyharju, J.; Wierenga, R.K. The crystal structure of an algal prolyl 4-hydroxylase complexed with a proline-rich peptide reveals a novel buried tripeptide binding motif (2009), J. Biol. Chem., 284, 25290-25301.
[Liu 2010] Liu, Y.; Huo, Z.; Yan, B.; Lin, X.; Zhou, Z.N.; Liang, X.; Zhu, W.; Liang, D.; Li, L.; Liu, Y.; Zhao, H.; Sun, Y.; Chen, Y.H. Prolyl hydroxylase 3 interacts with Bcl-2 to regulate doxorubicin-induced apoptosis in H9c2 cells (2010), Biochem. Biophys. Res. Commun., 401, 231-237.
[Fu 2010] Fu, J.; Taubman, M.B. Prolyl hydroxylase EGLN3 regulates skeletal myoblast differentiation through an NF-kappaB-dependent pathway (2010), J. Biol. Chem., 285, 8927-8935.
[Liu 2015] Liu, X.; Huang, X.; Chen, L.; Zhang, Y.; Li, M.; Wang, L.; Ge, C.; Wang, H.; Zhang, M. Mechanical stretch promotes matrix metalloproteinase-2 and prolyl-4-hydroxylase alpha1 production in human aortic smooth muscle cells via Akt-p38 MAPK-JNK signaling (2015), Int. J. Biochem. Cell Biol., 62, 15-23 .
[Vasta 2017] Vasta, J.D.; Choudhary, A.; Jensen, K.H.; McGrath, N.A.; Raines, R.T. Prolyl 4-hydroxylase substrate isosteres in which an (E)- or (Z)-alkene replaces the prolyl peptide bond (2017), Biochemistry, 56, 219-227 .
[Konkina 2021] Konkina, A.; Klepadlo, M.; Lakehal, A.; Zein, Z.E.; Krokida, A.; Botros, M.; Iakovidis, M.; Chernobavskiy, P.; Elfatih Zerroumda, M.; Tsanakas, G.; Petrakis, N.; Dourou, A.M.; Kalaitzis, P. An Arabidopsis prolyl 4-hydroxylase is involved in the low oxygen response (2021), Front. Plant Sci., 12, 637352 .